type III export protein PscE (pscE, PA1718)

Organism: Pseudomonas aeruginosa PAO1
Location: Cytoplasmic
General function: protein secretion by the type III secretion system, pathogenesis

Gene Ontology:
Process: protein secretion by the type III secretion system; pathogenesis